trimethyltin chloride
Homo sapiens, Comparative Toxicogenomics Database, MeSH C040533

Trimethyltin chloride results in decreased expression of protein:
- BCL2, NFKBIA, XIAP (PMID 23423712)
- ATP1A1 (PMID 32879254)

Trimethyltin chloride results in increased expression of protein:
- BAX, BCL2 (PMID 19655806)
- CASP3 (PMID 32879254)

Trimethyltin chloride affects the localization of protein:
- CYCS (PMID 19655806)
- RELA (PMID 23423712)

Trimethyltin chloride results in increased activity of protein:
- CASP3 (PMID 19655806)

Trimethyltin chloride results in increased expression of protein modified form:
- CASP3 (PMID 32879254)

Interactions in context:
- trimethyltin chloride promotes the reaction [TP53 protein results in increased expression of BBC3 mRNA] (PMID 19655806)
- 3-(4-methylphenylsulfonyl)-2-propenenitrile promotes the reaction [trimethyltin chloride results in decreased expression of BCL2 protein] (PMID 23423712)
- benzyloxycarbonylleucyl-leucyl-leucine aldehyde promotes the reaction [trimethyltin chloride results in decreased expression of BCL2 protein] (PMID 23423712)
- pyrazolanthrone inhibits the reaction [trimethyltin chloride results in decreased expression of BCL2 protein] (PMID 23423712)
- U 0126 inhibits the reaction [trimethyltin chloride results in decreased expression of BCL2 protein] (PMID 23423712)
- trimethyltin chloride promotes the reaction [TP53 protein results in increased expression of CDKN1A mRNA] (PMID 19655806)
- 3-(4-methylphenylsulfonyl)-2-propenenitrile inhibits the reaction [trimethyltin chloride affects the localization of RELA protein] (PMID 23423712)
- benzyloxycarbonylleucyl-leucyl-leucine aldehyde inhibits the reaction [trimethyltin chloride affects the localization of RELA protein] (PMID 23423712)
- 3-(4-methylphenylsulfonyl)-2-propenenitrile promotes the reaction [trimethyltin chloride results in decreased expression of XIAP protein] (PMID 23423712)
- benzyloxycarbonylleucyl-leucyl-leucine aldehyde promotes the reaction [trimethyltin chloride results in decreased expression of XIAP protein] (PMID 23423712)
- pyrazolanthrone inhibits the reaction [trimethyltin chloride results in decreased expression of XIAP protein] (PMID 23423712)
- U 0126 inhibits the reaction [trimethyltin chloride results in decreased expression of XIAP protein] (PMID 23423712)

Effects on cell and tissue processes:
- trimethyltin chloride results in increased negative regulation of P-type sodium:potassium-exchanging transporter activity, in Heart (PMID 32879254)
- trimethyltin chloride results in increased negative regulation of succinate dehydrogenase activity, in Serum (PMID 32879254)
- 3-(4-methylphenylsulfonyl)-2-propenenitrile promotes the reaction [trimethyltin chloride affects positive regulation of apoptotic process], in Cell Line, Tumor (PMID 23423712)
- benzyloxycarbonylleucyl-leucyl-leucine aldehyde promotes the reaction [trimethyltin chloride affects positive regulation of apoptotic process], in Cell Line, Tumor (PMID 23423712)
- pyrazolanthrone inhibits the reaction [trimethyltin chloride affects positive regulation of apoptotic process], in Cell Line, Tumor (PMID 23423712)
- trimethyltin chloride affects positive regulation of apoptotic process, in Cell Line, Tumor (PMID 23423712)
- trimethyltin chloride results in increased positive regulation of apoptotic process, in Myocardium (PMID 32879254)
- U 0126 inhibits the reaction [trimethyltin chloride affects positive regulation of apoptotic process], in Cell Line, Tumor (PMID 23423712)
- [benzyloxycarbonylleucyl-leucyl-leucine aldehyde affects the localization of RELA protein] inhibits the reaction [trimethyltin chloride affects positive regulation of ERK1 and ERK2 cascade], in Cell Line, Tumor (PMID 23423712)
- trimethyltin chloride affects positive regulation of ERK1 and ERK2 cascade, in Cell Line, Tumor (PMID 23423712)
- [benzyloxycarbonylleucyl-leucyl-leucine aldehyde affects the localization of RELA protein] promotes the reaction [trimethyltin chloride affects positive regulation of JNK cascade], in Cell Line, Tumor (PMID 23423712)
- pyrazolanthrone inhibits the reaction [trimethyltin chloride affects positive regulation of JNK cascade], in Cell Line, Tumor (PMID 23423712)
- trimethyltin chloride affects positive regulation of JNK cascade, in Cell Line, Tumor (PMID 23423712)
- 3-(4-methylphenylsulfonyl)-2-propenenitrile inhibits the reaction [trimethyltin chloride affects positive regulation of NIK/NF-kappaB signaling], in Cell Line, Tumor (PMID 23423712)
- benzyloxycarbonylleucyl-leucyl-leucine aldehyde inhibits the reaction [trimethyltin chloride affects positive regulation of NIK/NF-kappaB signaling], in Cell Line, Tumor (PMID 23423712)
- trimethyltin chloride affects positive regulation of NIK/NF-kappaB signaling, in Cell Line, Tumor (PMID 23423712)
- [benzyloxycarbonylleucyl-leucyl-leucine aldehyde affects the localization of RELA protein] inhibits the reaction [trimethyltin chloride affects positive regulation of p38MAPK cascade], in Cell Line, Tumor (PMID 23423712)
- trimethyltin chloride affects positive regulation of p38MAPK cascade, in Cell Line, Tumor (PMID 23423712)
- trimethyltin chloride affects regulation of I-kappaB kinase/NF-kappaB signaling, in Cell Line, Tumor (PMID 23423712)
